Relations of Homo sapiens ZNF639 in Comparative Toxicogenomics Database, through Pathway Commons

ZNF639 is affected by FR900359 [PMID 37730182]; aflatoxin M1 [PMID 30928695]; aristolochic acid A [PMID 33212167]; caffeine [PMID 35688186]; cinnamaldehyde [PMID 19524605]; copper(II) sulfate [PMID 19549813]; cyclosporin A [PMID 25562108]; dicrotophos [PMID 28302478]; doxorubicin [PMID 29803840]; formaldehyde [PMID 20655997]; hydrogen peroxide [PMID 18951874]; methotrexate [PMID 24449571]; methyl methanesulfonate [PMID 23649840]; phenobarbital [PMID 19159669]; quercetin [PMID 21632981]; trichostatin A [PMID 28542535]; urethane [PMID 28818685]; valproic acid [PMID 23179753, 25979313, 27188386, 29154799]; vorinostat [PMID 27188386].